TCF7L2 (Homo sapiens): relations recorded in INOH
The pairs below are inferred automatically from reactions and complexes. Any citations are for those, not for the pair itself. Where INOH names a whole class, such as kinases, every member is listed, tested or not.

TCF7L2 has its state changed by SFN [PMID 15066285, 15473860]; YWHAB [PMID 15066285, 15473860]; YWHAE [PMID 15066285, 15473860]; YWHAG [PMID 15066285, 15473860]; YWHAH [PMID 15066285, 15473860]; YWHAQ [PMID 15066285, 15473860]; YWHAZ [PMID 15066285, 15473860].
TCF7L2 has its transport controlled by SFN [PMID 15066285, 15473860]; YWHAB [PMID 15066285, 15473860]; YWHAE [PMID 15066285, 15473860]; YWHAG [PMID 15066285, 15473860]; YWHAH [PMID 15066285, 15473860]; YWHAQ [PMID 15066285, 15473860]; YWHAZ [PMID 15066285, 15473860].